Ortholog: odontogenesis associated phosphoprotein
KEGG ortholog K24398
Symbol: ODAPH

Diseases:
* Amelogenesis imperfecta (H00615)

Functional classification:
* KEGG Orthology (KO) > Not Included in Pathway or Brite > Unclassified: signaling and cellular processes > Signaling proteins

Genes in model organisms:
* Homo sapiens (human): ODAPH
* Mus musculus (house mouse): Odaph
* Rattus norvegicus (rat): Odaph

References:
* Parry DA et al. Mutations in C4orf26, encoding a peptide with in vitro hydroxyapatite crystal nucleation and growth activity, cause amelogenesis imperfecta. Am J Hum Genet 91:565-71 (2012) doi:10.1016/j.ajhg.2012.07.020
